Regulon: SdaR regulon
Organism: Clostridium acetobutylicum ATCC 824
Source: RegPrecise 3
Regulator type: Transcription factor
Regulation mode: activator
Size: 3 genes in 1 operons
Method: comparative genomics reconstruction; positions are relative to the first gene's start codon
Biological process: Glycerate utilization
Effector: D-glycerate
Regulator family: SdaR
Regulator locus tag: CAC2833
Regulog: SdaR - Clostridia-1

Regulated operons:
- grtP-garK-sdaR. Site: TTTTGTGCAATTGAACAAAA at -119 (score 6.6). Genes: grtP (CAC2835): D-glycerate transporter, GntP family; garK (CAC2834): Glycerate kinase (EC 2.7.1.31); sdaR (CAC2833): Glycerate utilization transcriptional regulator SdaR, SdaR family.
